Curated chemical-gene interactions, Comparative Toxicogenomics Database
Organism: Rattus norvegicus

Effects on cell and tissue processes:
- [Aflatoxin B1 results in increased negative regulation of bile acid biosynthetic process] which results in decreased abundance of the compound, in Intestines, Feces (PMID 34358323)

Compound: lathosterol (MeSH C001521)
